MNXR185153: reaction in the MetaNetX namespace

Reaction: H(+) (MNXM1) + O2 (MNXM735438) + NADPH (MNXM738702) + 5-methyl-N-(4-nitrophenyl)thiophene-2-carboxamide (MNXM818465) = NADP(+) (MNXM5) + 5-methyl-N-(4-nitrophenyl)-1-oxo-1lambda4-thiophene-2-carboxamide (MNXM818467) + H2O (WATER)
Mass and charge balanced.
Compounds:
- H(+) (MNXM1; mnx:PROTON), H, charge 1, SMILES [H+]
- O2 (MNXM735438; chebi:15379), O2, charge 0, SMILES O=O
- NADPH (MNXM738702; chebi:57783), C21H26N7O17P3, charge -4, SMILES NC(=O)C1=CN([C@@H]2O[C@H](COP(=O)([O-])OP(=O)([O-])OC[C@H]3O[C@@H](N4C=NC5=C4N=CN=C5N)[C@H](OP(=O)([O-])[O-])[C@@H]3O)[C@@H](O)[C@H]2O)C=CC1
- 5-methyl-N-(4-nitrophenyl)thiophene-2-carboxamide (MNXM818465; metacycM:CPD-19997), C12H10N2O3S, charge 0, SMILES CC1=CC=C(C(=O)NC2=CC=C([N+](=O)[O-])C=C2)S1
- NADP(+) (MNXM5; chebi:58349), C21H25N7O17P3, charge -3, SMILES NC(=O)C1=CC=C[N+]([C@@H]2O[C@H](COP(=O)([O-])OP(=O)([O-])OC[C@H]3O[C@@H](N4C=NC5=C4N=CN=C5N)[C@H](OP(=O)([O-])[O-])[C@@H]3O)[C@@H](O)[C@H]2O)=C1
- 5-methyl-N-(4-nitrophenyl)-1-oxo-1lambda4-thiophene-2-carboxamide (MNXM818467; metacycM:CPD-20000), C12H10N2O4S, charge 0, SMILES CC1=CC=C(C(=O)NC2=CC=C([N+](=O)[O-])C=C2)S1=O
- H2O (WATER; mnx:WATER), H2O, charge 0, SMILES [H]O[H]
EC numbers: 1.14.13

The same reaction in each source database:
- MetaCyc RXN-18716: 5-methyl-N-(4-nitrophenyl)thiophene-2-carboxamide + NADPH + dioxygen + H+ => 5-methyl-N-(4-nitrophenyl)-1-oxo-1lambda4-thiophene-2-carboxamide + NADP+ + H2O
- ModelSEED rxn43442: NADPH + O2 + H+ + 5-methyl-N-(4-nitrophenyl)thiophene-2-carboxamide = H2O + NADP + 5-methyl-N-(4-nitrophenyl)-1-oxo-1lambda4-thiophene-2-carboxamide
